Pathway figure: Critical role of GSC extracts in antisenescent actions by inducing mitophagy via the AMPK signaling pathway in HG/PA-stressed HAECs
Paper: Ginseng-Sanqi-Chuanxiong (GSC) Extracts Ameliorate Diabetes-Induced Endothelial Cell Senescence through Regulating Mitophagy via the AMPK Pathway. Xue Wang, et al. Oxid Med Cell Longev. 2020;2020:7151946. PMC7495226, Figure 11
Automatic matches of the figure's words to Mus musculus gene names (unchecked): Mtor, pk, Gsc

Caption: The critical role of GSC extracts in antisenescent actions by inducing mitophagy via the AMPK signaling pathway in HG/PA-stressed HAECs.
